MAP1LC3A (Homo sapiens): relations recorded in PhosphoSitePlus

MAP1LC3A has its phosphorylation controlled by PRKACA [PMID 20713600, 27390127].